RHEA:61732: steviol + UDP-alpha-D-glucose = steviolmonoside + UDP + H(+)

Left side:
- steviol [steviol(1−)]: CHEBI:145011; formula C20H29O3, charge -1; SMILES C=C1C[C@@]23CC[C@H]4[C@@](C)(CCC[C@@]4(C)C(=O)[O-])[C@@H]2CC[C@]1(O)C3
- UDP-alpha-D-glucose [UDP-α-D-glucose(2−)]: CHEBI:58885; formula C15H22N2O17P2, charge -2; SMILES O=c1ccn([C@@H]2O[C@H](COP(=O)([O-])OP(=O)([O-])O[C@H]3O[C@H](CO)[C@@H](O)[C@H](O)[C@H]3O)[C@@H](O)[C@H]2O)c(=O)[nH]1
Right side:
- steviolmonoside [steviolmonoside(1−)]: CHEBI:145010; formula C26H39O8, charge -1; SMILES C=C1C[C@@]23CC[C@H]4[C@@](C)(CCC[C@@]4(C)C(=O)[O-])[C@@H]2CC[C@]1(O[C@@H]1O[C@H](CO)[C@@H](O)[C@H](O)[C@H]1O)C3
- UDP [UDP(3−)]: CHEBI:58223; formula C9H11N2O12P2, charge -3; SMILES O=c1ccn([C@@H]2O[C@H](COP(=O)([O-])OP(=O)([O-])[O-])[C@@H](O)[C@H]2O)c(=O)[nH]1
- H(+) [hydron]: CHEBI:15378; formula H, charge 1; SMILES [H+]
Reaction SMILES (left to right): [H][C@]12CC[C@]34CC(=C)[C@](O)(CC[C@@]3([H])[C@]1(C)CCC[C@@]2(C)C(=O)[O-])C4.O=C1C=CN([C@@H]2O[C@H](COP(=O)([O-])OP(=O)([O-])O[C@H]3O[C@H](CO)[C@@H](O)[C@H](O)[C@H]3O)[C@@H](O)[C@H]2O)C(=O)N1>>[H][C@]12CC[C@]34CC(=C)[C@](O[C@@H]5O[C@H](CO)[C@@H](O)[C@H](O)[C@H]5O)(CC[C@@]3([H])[C@]1(C)CCC[C@@]2(C)C(=O)[O-])C4.O=C1C=CN([C@@H]2O[C@H](COP(=O)([O-])OP(=O)([O-])[O-])[C@@H](O)[C@H]2O)C(=O)N1.[H+]
Status: approved, chemically balanced.
Gene Ontology function: GO:0102377 steviol 13-O glucosyltransferase activity
Cross-references: MetaCyc RXN-13511

Enzymes curated in Swiss-Prot (2 proteins, 1 organisms):
- Stevia rebaudiana (Stevia) (Eupatorium rebaudianum): UGT74G1, UDP-glycosyltransferase 74G1 (Q6VAA6; physiological direction left-to-right; experimental; PMID:15610349); UGT85C2, UDP-glycosyltransferase 85C2 (Q6VAB0; physiological direction left-to-right; experimental; PMID:15610349)

Literature: PMID:15610349
